Reaction: an S-acylglutathione (MNXM4816) + H2O (WATER) = glutathione (MNXM490899) + Carboxylates (MNXM496984)
Not balanced or not checked.

The same reaction in each source database:
- ModelSEED: H2O + S-ACYLGLUTATHIONE = GSH + H+ + Carboxylates

Names: glutathione thiolesterase; GLUTATHIONE-THIOESTERASE-RXN.c; S-acylglutathione hydrolase; citryl-glutathione thioesterhydrolase
EC numbers: 3.1.2.7 (glutathione thiolesterase)
Source identifiers: ModelSEED rxn19844
MetaNetX MNXR175486
